Relations of Homo sapiens BLZF2P in Comparative Toxicogenomics Database, through Pathway Commons

BLZF2P is affected by aristolochic acid A [PMID 33212167].